MNXR167252: reaction in the MetaNetX namespace

Reaction: 2 Fe(II)-[cytochrome b5] (MNXM1090125) + hexadecanoyl-CoA (MNXM1106160) + O2 (MNXM735438) = 2 Fe(III)-[cytochrome b5] (MNXM1090126) + (6Z)-hexadecenoyl-CoA (MNXM146466) + 2 H2O (WATER)
Not balanced or not checked.
Compounds:
- Fe(II)-[cytochrome b5] (MNXM1090125; rheaG:10438)
- hexadecanoyl-CoA (MNXM1106160; chebi:57379), C37H62N7O17P3S, charge -4, SMILES CCCCCCCCCCCCCCCC(=O)SCCNC(=O)CCNC(=O)[C@H](O)C(C)(C)COP(=O)([O-])OP(=O)([O-])OC[C@H]1O[C@@H](N2C=NC3=C2N=CN=C3N)[C@H](O)[C@@H]1OP(=O)([O-])[O-]
- O2 (MNXM735438; chebi:15379), O2, charge 0, SMILES O=O
- Fe(III)-[cytochrome b5] (MNXM1090126; rheaG:10439)
- (6Z)-hexadecenoyl-CoA (MNXM146466; chebi:74339), C37H60N7O17P3S, charge -4, SMILES CCCCCCCCC/C=C\CCCCC(=O)SCCNC(=O)CCNC(=O)[C@H](O)C(C)(C)COP(=O)([O-])OP(=O)([O-])OC[C@H]1O[C@@H](N2C=NC3=C2N=CN=C3N)[C@H](O)[C@@H]1OP(=O)([O-])[O-]
- H2O (WATER; mnx:WATER), H2O, charge 0, SMILES [H]O[H]

The same reaction in each source database:
- Rhea 37023: hexadecanoyl-CoA + 2 Fe(II)-[cytochrome b5] + O2 + 2 H(+) = (6Z)-hexadecenoyl-CoA + 2 Fe(III)-[cytochrome b5] + 2 H2O
